Relations of Homo sapiens AQP12A in Comparative Toxicogenomics Database, through Pathway Commons

AQP12A is affected by Resveratrol [PMID 23557933]; atrazine [PMID 22378314]; benzo[a]pyrene [PMID 27901495]; diazinon [PMID 22964155]; malathion [PMID 37047231]; valproic acid [PMID 29154799].